Sfrp5 (MGI:MGI:1860298)
Organism: Mus musculus
Type: Gene Ontology causal activity model

Annotated activities:
- Sfrp5 acts causally upstream of or within negative regulation of JUN kinase activity [genetic interaction: PMID 19300477]
- Sfrp5 acts causally upstream of or within post-anal tail morphogenesis [genetic interaction: PMID 16700072]
- Sfrp5 acts causally upstream of or within Wnt signaling pathway, planar cell polarity pathway (part of neural tube closure; occurs in neural tube) [genetic interaction: PMID 18257070]
- Sfrp5 acts causally upstream of or within convergent extension involved in axis elongation [genetic interaction: PMID 18257070]
- Sfrp5 acts causally upstream of or within regulation of establishment of planar polarity [genetic interaction: PMID 19300477]
- Sfrp5 acts causally upstream of or within negative regulation of Wnt signaling pathway, planar cell polarity pathway (occurs in embryo) [genetic interaction: PMID 18257070]
- Sfrp5 acts causally upstream of or within negative regulation of Wnt signaling pathway [sequence orthology: GO_REF:0000008]
- Sfrp5 acts causally upstream of or within digestive tract morphogenesis [genetic interaction: PMID 19300477]